EC 1.14.13.81: magnesium-protoporphyrin IX monomethyl ester (oxidative) cyclase (BRENDA) (part 2 of 3)

Function (continued):
- malfunction (the Ycf54 protein forms a complex with the component of the oxidative cyclase, Sll1214 (CycI, gene slr1780). Partial inactivation of the ycf54 gene leads to chlorophyll deficiency in cyanobacteria and plants, and the complete deletion of the ycf54 gene in the cyanobacterium Synechocystis 6803 results accumulation of huge concentrations of the cyclase substrate MgPME together with 3-formyl MgPME, in the DELTAycf54 strain. The Ycf54 protein is important, but not essential, for activity of the oxidative cyclase. Phenotype, overview); Synechocystis sp. PCC 6803 [Hollingshead 2016]
- malfunction (the yellow and spotted leaf 1 (ysl1) mutant in rice exhibits a yellow-green leaf phenotype throughout the whole developmental stage and a spotted leaf phenotype at seedling and tillering stages. The phenotype of ysl1 is caused by a single nucleotide substitution of Mg-protoporphyrin IX monomethyl ester cyclase YSL1 which is allelic to YGL8, OsCRD1, and YL-1); Oryza sativa Japonica Group [Li 2019]
- malfunction (transgenic tobacco with antisense NTZIP-RNA displays chlorosis and a lack of the ability to turn green under normal growth conditions); Nicotiana tabacum [Liu 2008]
- malfunction (xantha-l35 and viridis-k deficient mutants grown in the dark, fed with delta-aminolevulinic acid, accumulate the substrate magnesium-protoporphyrin IX monomethyl ester and produce reduced amounts of protochlorophyllide a, in vitro complementation assay with mutants the aerobic cyclase is composed of at least 3 gene products, 1 soluble and 2 membrane-bound proteins (xantha-l and viridian-k)); Hordeum vulgare [Liu 2008]
- metabolism (Mg-protoporphyrin IX monomethyl ester cyclase (MPEC) plays an essential role in chlorophyll biosynthesis); Oryza sativa Japonica Group [Li 2019]
- metabolism (enzyme is involved in the protochlorophyllide a synthesis); Arabidopsis thaliana [Bang 2008]
- metabolism (in the chlorophyll biosynthesis pathway the formation of protochlorophyllide is catalyzed by Mg-protoporphyrin IX methyl ester (MgPME) cyclase. The requirement for de novo chlorophyll molecules differs completely for each chlorophyll-binding protein); Synechocystis sp. PCC 6803 [Hollingshead 2016]
- metabolism (in the first unique step of the chlorophyll biosynthetic pathway, Mg2+ is inserted into protoporphyrin IX. Subsequently, a methyl group is transferred to the carboxyl group of the propionate on the C ring of Mg-protoporphyrin IX, generating Mg-protoporphyrin IX monomethyl ester (MPE), which is the substrate of the MPE cyclase. The cyclase catalyzes the formation of the isocyclic E ring by insertion of oxygen and attaching the methylated propionate to the methene bridge between pyrrole rings C and D, forming protochlorophyllide. Chlorophyll is obtained after additional reactions involving a light-dependent oxidation of protochlorophyllide to chlorophyllide, reduction of the vinyl group on the B ring, and, finally, addition of a polyisoprene tail); Hordeum vulgare [Stuart 2020]
- metabolism (magnesium-protoporphyrin IX monomethylester cyclase is one of the key enzymes of the bacteriochlorophyll biosynthesis pathway); Cereibacter sphaeroides, Rhodopseudomonas palustris, Bradyrhizobium sp., Rhodomicrobium vannielii, Sphingomonas sp., Methylobacterium sp., Roseovarius sp., Methylocella silvestris, Methylobacterium radiotolerans, Methylorubrum extorquens, Dinoroseobacter shibae, Jannaschia sp. CCS1, Yoonia vestfoldensis, Roseobacter denitrificans, Roseobacter litoralis, Roseobacter sp., Rhodobacter sp., Erythrobacter sp., gamma proteobacterium HIMB55, Citromicrobium bathyomarinum, Brevundimonas subvibrioides, Rubrivivax gelatinosus, Rubrivivax benzoatilyticus, Methyloversatilis universalis, Limnohabitans sp., Congregibacter litoralis, gammaproteobacteria, Acidiphilium multivorum, Rhodospirillum centenum, Methylorubrum populi, Ahrensia sp. R2A130, Agrobacterium albertimagni, Hoeflea phototrophica, Roseibium alexandrii [Boldareva-Nuianzina 2013]
- metabolism (protochlorophyllide a production (formation of the isocyclic ring) via several intermediates in the chlorophyll biosynthesis pathway); Nicotiana tabacum, Cucumis sativus, Oryza sativa, Hordeum vulgare, Rosa davurica, Salix babylonica, Spinacia oleracea, Triticum aestivum, Trifolium repens, Arabidopsis thaliana, Chlamydomonas reinhardtii, Rubrivivax gelatinosus, Ipomoea nil, Brassica napus [Liu 2008]
- physiological function (MPEC is an essential enzyme in chlorophyll biosynthesis); Phyllostachys edulis [Yang 2015]
- physiological function (Mg-protoporphyrin IX monomethyl ester cyclase (MPEC) plays an essential role in chlorophyll biosynthesis); Oryza sativa Japonica Group [Li 2019]
- physiological function (an essential enzyme during chlorophyll (Chl) biosynthesis. The enzyme subunit protein YL-1 is required for plastid membrane stability. The formation of the isocyclic ring is an aerobic reaction catalyzed by MPEC in chloroplasts, which controls the conversion of magnesium-protoporphyrin IX 13-monomethyl ester to divinyl protochlorophyllide (DVpchlide). The function of YL-1 in MPEC complex is essential for normal chlorophyll biosynthesis); Oryza sativa [Sheng 2017]
- physiological function (cyclic tetrapyrroles, are among the most abundant natural pigments on Earth. They are the major absorbers of the solar energy that drives photosynthesis, and billions of tonnes of chlorophyll are synthesised annually on land and in the oceans. The decisive biosynthetic step that determines the absorption properties of chlorophyll, and more visually its green color, is the formation of the unique isocyclic fifth ring. This process involves the conversion of Mg-protoporphyrin IX monomethyl ester (MgPME) to 3,8-divinyl protochlorophyllide a (DV PChlide a), and it requires incorporation of an oxygen atom, sourced from either water or O2, indicating the existence of two mechanistically different MgPME cyclases. Most anoxygenic phototrophic bacteria utilise an O2-sensitive radical SAM enzyme containing [4Fe-4S] and cobalamin cofactors to catalyse the reaction, while oxygenic phototrophs including cyanobacteria, algae and plants, as well as some purple bacteria, adopt an O2-dependent cyclase for the reaction. Mg-protoporphyrin IX monomethyl ester (MgPME) cyclase catalyses the formation of the isocyclic ring, the hallmark of chlorins and bacteriochlorins, producing protochlorophyllide a and contributing significantly to the absorption properties of chlorophylls and bacteriochlorophylls. The diiron cluster within AcsF is reduced by ferredoxin furnished by NADPH and ferredoxin:NADP+ reductase or by direct coupling to Photosystem I photochemistry, linking cyclase to the photosynthetic electron transport chain); Rubrivivax gelatinosus [Chen 2021]
- physiological function (enzyme MPEC requires components found in both the membrane and soluble fractions of the chloroplast. It requires components associated with the plastid membrane and the plastid soluble fraction for activity. One of the components, XanL is found associated with the membrane and another protein, Ycf54 has been identified based upon its strong association of with XanL. The conserved chloroplast polypeptide Ycf54 is involved in the MPEC-enzyme catalyzed reaction); Hordeum vulgare [Bollivar 2014]
- physiological function (the Xantha-l gene product (XanL) is a membrane-bound diiron monooxygenase, which requires additional soluble and membrane-bound components for its activity. The enzyme XanL is a Mg-protoporphyrin IX monomethyl ester cyclase involved in the formation of the isocyclic E-ring characteristic of chlorophylls. The MPE cyclase is a ferredoxin-dependent enzyme. Ferredoxin is part of the photosynthetic electron-transport chain, which suggests that the cyclase reaction might be connected to photosynthesis under light conditions); Hordeum vulgare [Stuart 2020]
- physiological function the enzyme catayzes the transformation of a side chain of magnesium protoporphyrin IX monomethyl ester cyclase (MgPMe); Tripidium arundinaceum [Lakshmi 2014]

Expression:
- endogenous 24 h rhythm and regulation by phytochrome in the dark; Ipomoea nil [Liu 2008]
- temperature has a temporally sensitive and complex effect on PeMPEC transcription; Phyllostachys edulis [Yang 2015]
- the aerobic magnesium-protoporphyrin IX monomethyl ester (oxidative) cyclase is expressed under semiaerobic and anaerobic conditions, the levels are similar under semiaerobic and anaerobic conditions; Chloroflexus aurantiacus [Tang 2009]
- down-regulated (exposure to far-red radiation at the end of day or red radiation in the middle of night reduce PNZIP mRNA (phytochrome regulation in the dark)); Ipomoea nil [Liu 2008]
- down-regulated (strong irradiance); Nicotiana tabacum [Liu 2008]
- up-regulated (radiant energy and low temperature); Nicotiana tabacum [Liu 2008]

Localisation:
- recombination of chloroplast membrane and cytoplasm fractions is necessary to restore cucumber cyclase activity in vitro; Cucumis sativus [Liu 2008]
- the enzyme sequence contains a transit peptide; Phyllostachys edulis [Yang 2015]
- chloroplast; Chlamydomonas reinhardtii, Cucumis sativus, Hordeum vulgare, Oryza sativa Japonica Group, Oryza sativa [Bollivar 1996, Walker 1988, Whyte 1993, Wong 1984, Fuesler 1984, Wong 1985, Gadjieva 2005, Rzeznicka 2005, Wang 2017, Sheng 2017, Li 2019]
- chloroplast envelope; Arabidopsis thaliana [Liu 2008]
- chloroplast membrane; Hordeum vulgare, Chlamydomonas reinhardtii [Liu 2008, Bollivar 2014]
- chloroplast membrane (N-terminal 39 amino acids are essential for chloroplast localization of the enzyme); Arabidopsis thaliana [Bang 2008]
- chloroplast membrane (membrane bound cell extract from cucumbers); Cucumis sativus [Liu 2008]
- chloroplast membrane (membrane-bound); Hordeum vulgare [Stuart 2020]
- chloroplast membrane (the YGL8 subunit contains a chloroplast transit peptide); Oryza sativa [Kong 2016]
- cytoplasm (soluble cell extract from cucumbers); Cucumis sativus [Liu 2008]
- etioplast; Hordeum vulgare [Stuart 2020]
- membrane; Chlamydomonas reinhardtii, Synechocystis sp., Nicotiana tabacum [Bollivar 1996, Albus 2012]
- membrane (significant portion of the protein is not accessible to proteases, chlorosome envelop is a special lipid monolayer, complement of chlorophyll pigments, self-assembled into antenna structures); Chloroflexus aurantiacus [Tang 2009]
- membrane (the aerobic cyclase is composed of three gene products, a soluble protein, a membrane-bound component encoded by xantha-l, and another membrane-bound component encoded by viridis-k); Hordeum vulgare [Rzeznicka 2005]
- soluble; Synechocystis sp., Cucumis sativus, Hordeum vulgare [Bollivar 1996, Walker 1991, Liu 2008]
- soluble (the aerobic cyclase is composed of three gene products, a soluble protein, a membrane-bound component encoded by xantha-l, and another membrane-bound component encoded by viridis-k); Hordeum vulgare [Rzeznicka 2005]
- thylakoid membrane; Arabidopsis thaliana [Liu 2008]

Source tissue:
- YSL1 is expressed mainly in photosynthetic tissues and organs, almost no expression is detected in root, and its encoded protein is transported into the chloroplast with a signal peptide; Oryza sativa Japonica Group [Li 2019]
- enzyme subunit YL-1 protein localizes in chloroplasts, and is mainly expressed in green tissues, with greatest abundance in leaves and young panicles; Oryza sativa [Sheng 2017]
- gene OsCRD1 is mainly expressed in green tissues, including stem, leaf, tassel and sheath, but not in root; Oryza sativa Japonica Group [Wang 2017]
- in photosynthetic tissue, undetectable in non-photosynthetic tissues; Cucumis sativus, Oryza sativa, Hordeum vulgare, Rosa davurica, Salix babylonica, Spinacia oleracea, Triticum aestivum, Trifolium repens, Arabidopsis thaliana, Chlamydomonas reinhardtii, Rubrivivax gelatinosus, Ipomoea nil, Brassica napus [Liu 2008]
- no expression in root and flower, expression in photosynthetic tissue, undetectable in non-photosynthetic tissues; Nicotiana tabacum [Liu 2008]
- subunit YGL8 is constitutively expressed in various tissues, with more abundance in young leaves and panicles; Oryza sativa [Kong 2016]
- very low or no enzyme expression in root, stem, and sheath; Phyllostachys edulis [Yang 2015]
- cotyledon; Cucumis sativus [Liu 2008]
- leaf; Hordeum vulgare, Arabidopsis thaliana, Oryza sativa Japonica Group, Oryza sativa [Rzeznicka 2005, Bang 2008, Wang 2017, Sheng 2017, Li 2019]
- leaf (strongest expression); Nicotiana tabacum [Liu 2008]
- leaf (transcription of PeMPEC occurs mainly in the leaf); Phyllostachys edulis [Yang 2015]
- leaf (wheat); Triticum aestivum [Liu 2008]
- leaf (young, high enzyme content); Oryza sativa [Kong 2016]
- leaf sheath; Oryza sativa Japonica Group [Wang 2017]
- mesophyll (specifically expressed in photosynthetic active cells); Ipomoea nil [Liu 2008]
- panicle; Oryza sativa [Sheng 2017]
- panicle (high enzyme content); Oryza sativa [Kong 2016]
- seedling; Hordeum vulgare, Arabidopsis thaliana, Phyllostachys edulis, Oryza sativa Japonica Group, Oryza sativa [Rzeznicka 2005, Schlicke 2014, Yang 2015, Wang 2017, Sheng 2017, Li 2019]
- stem; Hordeum vulgare, Oryza sativa Japonica Group [Rzeznicka 2005, Wang 2017]
- stem (weaker expression than in stem); Nicotiana tabacum [Liu 2008]
- tassel; Oryza sativa Japonica Group [Wang 2017]

Variants:
- chlorophyll fluorescence analysis of Arabidopsis wild-type Col-0 and PeMPEC transgenic plants, overview; Phyllostachys edulis [Yang 2015]
- construction of a mutants lacking chlAI, chlAII, slr0905, sll1242, or slr0309, respectively, the DELTAchlAI mutant fails to grow under aerobic conditions with anomalous accumulation of a pigment with fluorescence emission peak at 595 nm, the growth defect is restored by the cultivation under oxygen-limited micro-oxic conditions. MPE accumulation is also detected in DELTAchlAII mutant grown under microoxic conditions, but not in any of the bchE mutants. The phenotype is consistent with the expression pattern of two chlA genes: chlAII was induced under micro-oxic conditions in contrast to the constitutive expression of chlAI, phenotypes, overview; Synechocystis sp. PCC 6803 [Minamizaki 2008]
- construction of xantha-l35, xantha-l81, xantha-l82, viridis-k23, and viridis-k170 mutants, the mutants are all inactive in cyclase activity, phenotypes of mutant plants, overview; Hordeum vulgare [Rzeznicka 2005]
- generation of subunit YL-1 mutants yl-1, phenotype, overview. The yl-1 mutant shows a yellow leaf and panicle phenotype with reduced chlorophyll accumulation through the whole growth phases. Mutant yl-1 exhibits the temperature-independent yellow leaf phenotype, it presents abnormal chloroplast development and attenuated photosynthetic efficiency; Oryza sativa [Sheng 2017]
- identification of a xantha-l mutant, defective in a gene of Mg-protoporphyrin monomethyl ester cyclase, the mutant does not show the gun mutant phenotype, that is defective in the chloroplast-to-nucleus signal transduction and expresses Lhc even when chloroplast development is inhibited by the herbicide norflurazon, the xantha-181 mutant can synthesize Mg-protoporphyrin IX and Mg-protoporphyrin IX monomethyl ester, phenotype, overview; Hordeum vulgare [Gadjieva 2005]
- isolation of an Oryza sativa yellow-green leaf 8 (ygl8) mutant that exhibits chlorosis phenotype with abnormal chloroplast development in young leaves. During the development of leaves, the chlorotic plants turn green accompanied by restorations in chlorophyll content and chloroplast ultrastructure. Expression levels of some nuclear genes associated with Chl biosynthesis are affected in both the ygl8 mutant and YGL8 RNA interference lines. Phenotype, overview. Ygl8 knockout by RNAi; Oryza sativa [Kong 2016]
- mutant m167 is isolated from a EMS mutagenized population from the Japonica rice variety Kitaake. To construct the F2 mapping population, the yellow-green leaf rice mutant m167 is crossed with rice varieties Zhefu802 and Dular, respectively, genotyping of F2 population; Oryza sativa Japonica Group [Wang 2017]
- mutant plants are complemented with enzyme construct fused to GFP at C-terminus under native promoter or a constitutive 35S-promoter control, suppressing the mutant phenotype, N-terminal deletion of the first 39 amino acids leads to location in the cytosol instead of chloroplast membrane (crucial localization signal); Arabidopsis thaliana [Bang 2008]
- silencing of gene CHL27 by siRNA overexpression, encoding the CHLH subunit of enzyme Mg protoporphyrin monomethylester cyclase, for more than 24 h results in necrotic leaf lesions and modulated transcript levels of oxidative stress-responsive and photosynthesis-associated nuclear genes (PhANGs), transcriptome analysis, phenotypes, overview; Arabidopsis thaliana [Schlicke 2014]
- the lack of the BluB protein function in Rhodospirillum rubrum is reflected by the impaired ability of a DELTAbluB strain to synthesize cobalamin and to convert Mg-protoporphyrin IX monomethyl ester into protochlorophylide catalyzed by the MPE-cyclase enzyme, phenotype, overview; Rhodospirillum rubrum [Gray 2007]
- yellow and spotted leaf 1 (ysl1) mutant in rice exhibiting a yellow-green leaf phenotype throughout the whole developmental stage and a spotted leaf phenotype at seedling and tillering stages. Genetic analysis indicates that a single recessive gene is responsible for the phenotype of ysl1 mutant. Map-based cloning shows that the mutation site is located at the region of 105.4-kb between RM572 and L3 on the short arm of chromosome 1. Sequence analysis reveals that a point mutation (C-to-T) happens in the coding region of candidate gene YSL1 (LOC_Os01g17170) which causes an amino acid change in MPEC. Mutant phenotype analysis. Growing under natural conditions, ysl1 mutant exhibits a yellow-green leaf in the whole developmental stage and slow growth comparing with its wild-type. Besides, the spots appear in the leaves of the mutant at seedling and tillering stages, are reduced at heading stage, and disappear at mature stage. Most of the main agronomic traits significantly decrease in the mutant. For example, plant height, number of productive panicles per plant, number of spikelets per panicle, seed setting rate, and 1000 grain weight decrease by 16.8%, 20.7%, 17.8%, 7.3%, and 10.6%, respectively, while the days to heading significantly increase by 12.1%; Oryza sativa Japonica Group [Li 2019]
- A96T (site-directed mutagenesis, the point mutation in OsCRD1 does not change its location, but leads to deficiency in chlorophyll biosynthesis and chloroplast development and decreases photosynthetic capacity in rice, phenotype); Oryza sativa Japonica Group [Wang 2017]
- G286A (naturally occurring mutation, the mutation in enzyme MPEC causes the phenotype of the rice pale-green leaf mutant m167, phenotype); Oryza sativa Japonica Group [Wang 2017]
- N182S (the ygl8 mutation causes a conserved amino acid substitution, which is related to the alterations of chlorophyll precursor content); Oryza sativa [Kong 2016]

Subunits:
- YL-1 encodes a subunit of MPEC; Oryza sativa [Sheng 2017]
- the aerobic cyclase is composed of three different subunits: a soluble protein, a membrane-bound component encoded by Xantha-l, and another membrane-bound component encoded by viridis-k; Hordeum vulgare [Rzeznicka 2005]
- the purified AcsF with the associated beta-DDM molecules is estimated to have a molecular mass of about 210 kDa with soluble standards, and about 180 kDa using membrane protein standards. By subtracting the contribution from detergent molecules, this indicates that AcsF is dimeric or trimeric given the predicted molecular mass of 44 kDa from the primary sequence; Rubrivivax gelatinosus [Chen 2021]
- x * 47000, recombinant enzyme subunit YL-1, SDS-PAGE; Oryza sativa [Sheng 2017]
- x * 47900, about, proenzyme, sequence calculation, x * 42700, about, mature enzyme, sequence calculation, x * 62000, recombinant tagged enzyme, SDS-PAGE; Phyllostachys edulis [Yang 2015]
- dimer or trimer (x * 37000, recombinant enzyme, SDS-PAGE, x * 44000, sequence calculation); Rubrivivax gelatinosus [Chen 2021]
- heterodimer (2 * ?, highly conserved leucin zipper domain and EXnEXRH motif (binding binuclear-iron cluster)); Nicotiana tabacum, Cucumis sativus, Chlamydomonas reinhardtii, Rubrivivax gelatinosus, Ipomoea nil, Brassica napus [Liu 2008]
- heterodimer (highly conserved leucin zipper domain and EXnEXRH motif (binding binuclear-iron cluster)); Oryza sativa, Hordeum vulgare, Rosa davurica, Salix babylonica, Spinacia oleracea, Triticum aestivum, Trifolium repens, Arabidopsis thaliana [Liu 2008]
- More presence of a leucine zipper and of two copies of a conserved monooxygenase domain (DE x RH) at amino acid positions 58 and 138; Tripidium arundinaceum [Lakshmi 2014]

Molecular weight:
- 210000 Da (detergent solubilized, purified recombinant His6-tagged enzyme, gel filtration); Rubrivivax gelatinosus [Chen 2021]
- 30000 Da (above); Cucumis sativus [Walker 1991]
- 30000 Da (soluble fraction, membrane bound component is more labile); Cucumis sativus [Liu 2008]
- 40000 Da (SDS-PAGE, trypsin-digested); Chloroflexus aurantiacus [Tang 2009]
- 43000 Da (calculted from predicted 370 amino acid residue sequence, 1402 bp, PNZIP from Pharbitis nil); Ipomoea nil [Liu 2008]
- 45000 Da (calculated from the acsF gene sequence encoding 375 amino acid residues); Chloroflexus aurantiacus [Tang 2009]

pH optimum:
- 7.8 (assay at); Hordeum vulgare [Rzeznicka 2005]
- 8.1 (assay at); Hordeum vulgare [Stuart 2020]
- 9 (supernatant protein); Cucumis sativus [Walker 1991]

Temperature optimum:
- 30 °C; Cucumis sativus [Walker 1988]
- 30 °C (assay at); Chlamydomonas reinhardtii, Synechocystis sp., Hordeum vulgare [Bollivar 1996, Rzeznicka 2005, Bollivar 2014, Stuart 2020]

pI:
- 9.1 (sequence calculation); Phyllostachys edulis [Yang 2015]

Thermal stability:
- 57.2 °C (the melting point of AcsF); Rubrivivax gelatinosus [Chen 2021]

Storage:
- -15°C, 30% loss of activity in supernatant, 70% loss of activity in pellet after 7 days; Cucumis sativus [Wong 1984]

Cloning:
- DNA and amin acid sequence determination and analysis, sequence comparisons; Tripidium arundinaceum [Lakshmi 2014]
- gene acsF, recombinant expression of N-terminally His6-tagged enzyme in Escherichia coli strain C43(DE3); Rubrivivax gelatinosus [Chen 2021]
- gene CHL27, encoding the CHLH subunit of enzyme Mg protoporphyrin monomethylester cyclase; Arabidopsis thaliana [Schlicke 2014]
- gene OsCRD1, encoding a putative subunit of enzyme MPEC, is a single-copy gene in rice, sequence comparisons, quantitative real-time RT-PCR enzyme expression analysis; Oryza sativa Japonica Group [Wang 2017]
- gene PeMPEC, DNA and amino acid sequence determination and analysis, genetic structure, sequence comparisons and phylogenetic analysis, quantitative real-time PCR expression analysis, recombinant overexpression in Arabidopsis thaliana Col-0 using the Agrobacterium tumefaciens strain GV310 transformation method. Gene PeMPEC driven by the CAMV 35S promoter is transferred into the Crd1 mutant leading to functional complementation of the mutant, the chlorophyll concentration of sense plants is 22-50% higher than that of the Crd1 mutant, and 7-20% higher than that of wild-type Col-0; Phyllostachys edulis [Yang 2015]
- gene xantha-1, DNA and amino acid sequence determination and analysis; Hordeum vulgare [Gadjieva 2005]
- gene xantha-1, DNA and amino acid sequence determination and analysis, expression of wild-type and mutants in transgenic barley plants; Hordeum vulgare [Rzeznicka 2005]
- gene Xantha-I, recombinant expression of active XanL strictly requires co-expression with an additional protein, Ycf54, recombinant expression of His-tagegd XanL and Ycf54 in Escherichia coli strain Artic Express (DE3); Hordeum vulgare [Stuart 2020]
- gene ygl8 encodes a catalytic subunit of MgPME cyclase, DNA and amino acid sequence determination and analysis, map-based cloning, sequence comparisons and phylogenetic analysis. Transient expression in Nicotiana benthamiana. The recombinant construct pC1305-YGL8 is introduced into the ygl8 rice mutant by Agrobacterium tumefaciens EHA105-mediated transformation. Quantitative real-time PCR expression analysis; Oryza sativa [Kong 2016]
- gene ysl1, DNA and amino acid sequence determination and analysis, genotyping, sequence comparisons and phylogenetic tree, complementation of the ysl1 mutant by complementation construct pC2300-YSL1 using the Agrobacterium tumefaciens transfection method, semiquantitative and quantitative real-time RT-PCR enzyme expression analysis, recombinant expression of GFP-tagged enzyme in rice protoplasts; Oryza sativa Japonica Group [Li 2019]
- genes chlAI, chlAII, slr0905, sll1242, or slr0309, expression of wild-type and mutants enzymes, expression analysis, overview; Synechocystis sp. PCC 6803 [Minamizaki 2008]
- PCR-amplification of cDNA from isolated RNA, PCR-products of enzyme-GFP fusion constructs are cloned into vector pPENSOTG and introduced into Arabidopsis protoplasts by polyethylene glycol-mediated transformation, complementation constructs are produced by joining PCR fragments of the enzyme promoter with the enzyme-GFP cDNA, cloned into vector pBIB-HYG, introduced into Agrobacterium GV3101, transformed into homozygous mutant plants via the floral dipping method; Arabidopsis thaliana [Bang 2008]
- RNA is isolated to synthesize cDNA and quantitative real-time PCR is carried out for anaerobic and semiaerobic growth conditions; Chloroflexus aurantiacus [Tang 2009]
- YL-1 subunit of MPEC by map-based cloning, quantitative real-time PCR expression analysis, phylogenetic analysis; Oryza sativa [Sheng 2017]

References:
[Bollivar 1996] Bollivar, D.W.; Beale, S.I. The chlorophyll biosynthetic enzyme Mg-protoporphyrin IX monomethyl ester (oxidative) cyclase. Characterization and partial purification from Chlamydomonas reinhardtii and Synechocystis sp. PCC 6803 (1996), Plant Physiol., 112, 105-114.
[Walker 1991] Walker, C.J.; Castelfranco, P.A.; Whyte, B.J. Synthesis of divinyl protochlorophyllide. Enzymological properties of the magnesium-protoporphyrin IX monomethyl ester oxidative cyclase system (1991), Biochem. J., 276, 691-697.
[Walker 1988] Walker, C.J.; Mansfield, K.E.; Rezzano, I.N.; Hanamoto, C.M.; Smith, K.M.; Castelfranco, P.A. The magnesium-protoporphyrin IX (oxidative) cyclase system. Studies on the mechanism and specificity of the reaction sequence (1988), Biochem. J., 255, 685-692.
[Whyte 1993] Whyte, B.J.; Castelfranco, P.A. Further observations on the magnesium-protoporphyrin IX monomethyl ester (oxidative) cyclase system (1993), Biochem. J., 290, 355-359.
[Wong 1984] Wong, Y.S.; Castelfranco, P.A. Resolution and reconstitution of magnesium-protoporphyrin IX monomethyl ester (oxidative) cyclase, the enzyme system responsible for the formation of the chlorophyll isocyclic ring (1984), Plant Physiol., 75, 658-661.
[Fuesler 1984] Fuesler, T.P.; Wong, Y.S.; Castelfranco, P.A. Localization of magnesium-chelatase and magnesium-protoporphyrin IX monomethyl ester (oxidative) cyclase activities within isolated, developing cucumber chloroplasts (1984), Plant Physiol., 75, 662-664.
[Wong 1985] Wong, Y.S.; Castelfranco, P.A. Properties of the magnesium-protoporphyrin IX monomethyl ester (oxidative) cyclase system (1985), Plant Physiol., 79, 730-733.
[Gadjieva 2005] Gadjieva, R.; Axelsson, E.; Olsson, U.; Hansson, M. Analysis of gun phenotype in barley magnesium chelatase and Mg-protoporphyrin IX monomethyl ester cyclase mutants (2005), Plant Physiol. Biochem., 43, 901-908.
[Rzeznicka 2005] Rzeznicka, K.; Walker, C.J.; Westergren, T.; Kannangara, C.G.; von Wettstein, D.; Merchant, S.; Gough, S.P.; Hansson, M. Xantha-l encodes a membrane subunit of the aerobic Mg-protoporphyrin IX monomethyl ester cyclase involved in chlorophyll biosynthesis (2005), Proc. Natl. Acad. Sci. USA, 102, 5886-5891.
[Minamizaki 2008] Minamizaki, K.; Mizoguchi, T.; Goto, T.; Tamiaki, H.; Fujita, Y. Identification of two homologous genes, chlAI and chlAII, that are differentially involved in isocyclic ring formation of chlorophyll a in the Cyanobacterium Synechocystis sp. PCC 6803 (2008), J. Biol. Chem., 283, 2684-2692.
[Gray 2007] Gray, M.J.; Escalante-Semerena, J.C. Single-enzyme conversion of FMNH2 to 5,6-dimethylbenzimidazole, the lower ligand of B12 (2007), Proc. Natl. Acad. Sci. USA, 104, 2921-2926.
[Tang 2009] Tang, K.H.; Wen, J.; Li, X.; Blankenship, R.E. Role of the AcsF protein in Chloroflexus aurantiacus (2009), J. Bacteriol., 191, 3580-3587.
[Liu 2008] Liu, H.; Zheng, C. MPEC: An important gene in the chlorophyll biosynthesis pathway in photosynthetic organisms (2008), Photosynthetica, 46, 321-328.
[Bang 2008] Bang, W.Y.; Jeong, I.S.; Kim, D.W.; Im, C.H.; Ji, C.; Hwang, S.M.; Kim, S.W.; Son, Y.S.; Jeong, J.; Shiina, T.; Bahk, J.D. Role of Arabidopsis CHL27 protein for photosynthesis, chloroplast development and gene expression profiling (2008), Plant Cell Physiol., 49, 1350-1363.
[Boldareva-Nuianzina 2013] Boldareva-Nuianzina, E.N.; Blahova, Z.; Sobotka, R.; Koblizek, M. Distribution and origin of oxygen-dependent and oxygen-independent forms of Mg-protoporphyrin monomethylester cyclase among phototrophic proteobacteria (2013), Appl. Environ. Microbiol., 79, 2596-2604.
[Albus 2012] Albus, C.A.; Salinas, A.; Czarnecki, O.; Kahlau, S.; Rothbart, M.; Thiele, W.; Lein, W.; Bock, R.; Grimm, B.; Schoettler, M.A. LCAA, a novel factor required for magnesium protoporphyrin monomethylester cyclase accumulation and feedback control of aminolevulinic acid biosynthesis in tobacco (2012), Plant Physiol., 160, 1923-1939.
[Lakshmi 2014] Lakshmi, K.; Suresha, G. Molecular cloning and sequence analysis of novel aerobic cyclase system, Fe-containing subunit (ACSF) coding gene from Erianthus arundinaceus (2014), Ann. Biol., 30, 15-20 .
[Bollivar 2014] Bollivar, D.; Braumann, I.; Berendt, K.; Gough, S.P.; Hansson, M. The Ycf54 protein is part of the membrane component of Mg-protoporphyrin IX monomethyl ester cyclase from barley (Hordeum vulgare L.) (2014), FEBS J., 281, 2377-2386 .
[Hollingshead 2016] Hollingshead, S.; Kopecna¡, J.; Armstrong, D.; Bucinska, L.; Jackson, P.; Chen, G.; Dickman, M.; Williamson, M.; Sobotka, R.; Hunter, C. Synthesis of chlorophyll-binding proteins in a fully segregated DELTAycf54 strain of the cyanobacterium Synechocystis PCC 6803 (2016), Front. Plant Sci., 7, 292 .
[Schlicke 2014] Schlicke, H.; Hartwig, A.S.; Firtzlaff, V.; Richter, A.S.; Glaesser, C.; Maier, K.; Finkemeier, I.; Grimm, B. Induced deactivation of genes encoding chlorophyll biosynthesis enzymes disentangles tetrapyrrole-mediated retrograde signaling (2014), Mol. Plant, 7, 1211-1227 .
[Yang 2015] Yang, L.; Lou, Y.; Peng, Z.; Zhao, H.; Sun, H.; Gao, Z. Molecular characterization and primary functional analysis of PeMPEC, a magnesium-protoporphyrin IX monomethyl ester cyclase gene of bamboo (Phyllostachys edulis) (2015), Plant Cell Rep., 34, 2001-2011 .
[Kong 2016] Kong, W.; Yu, X.; Chen, H.; Liu, L.; Xiao, Y.; Wang, Y.; Wang, C.; Lin, Y.; Yu, Y.; Wang, C.; Jiang, L.; Zhai, H.; Zhao, Z.; Wan, J. The catalytic subunit of magnesium-protoporphyrin IX monomethyl ester cyclase forms a chloroplast complex to regulate chlorophyll biosynthesis in rice (2016), Plant Mol. Biol., 92, 177-191 .
[Wang 2017] Wang, X.; Huang, R.; Quan, R. Mutation in Mg-protoporphyrin IX monomethyl ester cyclase decreases photosynthesis capacity in Rice (2017), PLoS ONE, 12, e0171118 .
[Sheng 2017] Sheng, Z.; Lv, Y.; Li, W.; Luo, R.; Wei, X.; Xie, L.; Jiao, G.; Shao, G.; Wang, J.; Tang, S.; Hu, P. Yellow-Leaf 1 encodes a magnesium-protoporphyrin IX monomethyl ester cyclase, involved in chlorophyll biosynthesis in rice (Oryza sativa L.) (2017), PLoS ONE, 12, e0177989 .
[Chen 2021] Chen, G.E.; Adams, N.B.P.; Jackson, P.J.; Dickman, M.J.; Hunter, C.N. How the O2-dependent Mg-protoporphyrin monomethyl ester cyclase forms the fifth ring of chlorophylls (2021), Nat. plants, 7, 365-375 .
[Li 2019] Li, C.; Ma, F.; Jiao, R.; Chen, C.; Wang, Q.; Xiao, F.; Sun, C.; Deng, X.; Dong, C.; Wang, P. Mutation in Mg-protoporphyrin IX monomethyl ester cyclase causes yellow and spotted leaf phenotype in rice (2019), Plant Mol. Biol. Rep., 37, 253-264 .
[Stuart 2020] Stuart, D.; Sandstroem, M.; Youssef, H.M.; Zakhrabekova, S.; Jensen, P.E.; Bollivar, D.W.; Hansson, M. Aerobic barley Mg-protoporphyrin IX monomethyl ester cyclase is powered by electrons from ferredoxin (2020), Plants (Basel), 9, 1157 .